4-(5,5-dimethylcyclohex-1-en-1-yl)-cyclohex-1-ene-1-carboxylic acid (cpd23941) in ModelSEED biochemistry

formula C15H21O2, charge -1, mass 234.0; SMILES CC1(C)CCC=C([C@@H]2CC=C(C(=O)[O-])CC2)C1; InChIKey IQKSHFZTCNUYOT-LLVKDONJSA-M

Synonyms: (1S)-5',5'-dimethyl[1,1'-bi(cyclohexane)-1',3-diene]-4-carboxylate; (4S)-4-(5,5-dimethylcyclohex-1-en-1-yl)-cyclohex-1-ene-1-carboxylate; zealexin A1

MetaCyc CPD-13573; ChEBI 141852

Formed in:
- NADPH + O2 + 4-(5,5-dimethylcyclohex-1-en-1-yl)cyclohex-1-ene-1-carbaldehyde => H2O + NADP + 4-(5,5-dimethylcyclohex-1-en-1-yl)-cyclohex-1-ene-1-carboxylic acid (rxn23038, EC 1.14.13.-)
- 3 O2 + (S)-beta-Macrocarpene + 3 Reduced flavin <=> 4 H2O + 4 H+ + 3 Flavin + 4-(5,5-dimethylcyclohex-1-en-1-yl)-cyclohex-1-ene-1-carboxylic acid (rxn41696, EC 1.14.14.ce)
- O2 + Reduced flavin + 4-(5,5-dimethylcyclohex-1-en-1-yl)cyclohex-1-ene-1-carbaldehyde <=> H2O + 2 H+ + Flavin + 4-(5,5-dimethylcyclohex-1-en-1-yl)-cyclohex-1-ene-1-carboxylic acid (rxn43563)
- 3 O2 + (S)-beta-Macrocarpene + 3 reduced [NADPH--hemoprotein reductase] <=> 4 H2O + 4 H+ + 4-(5,5-dimethylcyclohex-1-en-1-yl)-cyclohex-1-ene-1-carboxylic acid + 3 oxidized [NADPH--hemoprotein reductase] (rxn54308)
- O2 + 4-(5,5-dimethylcyclohex-1-en-1-yl)cyclohex-1-ene-1-carbaldehyde + reduced [NADPH--hemoprotein reductase] <=> H2O + 2 H+ + 4-(5,5-dimethylcyclohex-1-en-1-yl)-cyclohex-1-ene-1-carboxylic acid + oxidized [NADPH--hemoprotein reductase] (rxn54311)
Consumed in:
- 4-(5,5-dimethylcyclohex-1-en-1-yl)-cyclohex-1-ene-1-carboxylic acid => (4S)-4-(5,5-dimethylcyclohex-1-en-1-yl)-4-hydroxycyclohex-1-ene-1-carboxylic acid (rxn23039)
- 4-(5,5-dimethylcyclohex-1-en-1-yl)-cyclohex-1-ene-1-carboxylic acid => -4-(6-hydroxy-5,5-dimethylcyclohex-1-en-1-yl)cyclohex-1-ene-1-carboxylic acid (rxn23040)
- Acceptor + 4-(5,5-dimethylcyclohex-1-en-1-yl)-cyclohex-1-ene-1-carboxylic acid <=> 4-(5,5-dimethylcyclohex-1-en-1-yl)cyclohexa-1,3-diene-1-carboxylic acid + Donor-H2 (rxn23041)